FRAX486
Type: synthetic organic

Targets:
1. p21 (RAC1) activated kinase 1 [PAK1] (inhibitor, inhibition, family selective; pIC50 8.1; human; PMID 23509247)
2. p21 (RAC1) activated kinase 2 [PAK2] (inhibitor, inhibition, family selective; pIC50 7.4; human; PMID 23509247)
3. p21 (RAC1) activated kinase 3 [PAK3] (inhibitor, inhibition, family selective; pIC50 7.3; human; PMID 23509247)
4. p21 (RAC1) activated kinase 4 [PAK4] (inhibitor, inhibition; pIC50 6.1; human; PMID 23509247)